N-acetylmuramate degradation in Staphylococcus aureus (strain N315)

Class: Amino-sugar metabolism

Member: N-acetylmuramic acid 6-phosphate etherase, gene murQ (SA0185), UniProt Q7A805, EC 4.2.1.126
  N-acetyl-D-muramate 6-phosphate + H2O = N-acetyl-D-glucosamine 6-phosphate + (R)-lactate [RHEA:26410]
  Evidence for the pathway: by sequence model
